EC 4.2.1.174: peregrinol diphosphate synthase

Class: Lyases (EC 4.-.-.-) > Carbon-oxygen lyases (EC 4.2.-.-) > Hydro-lyases (EC 4.2.1.-)
Reaction catalysed:
- peregrinol diphosphate = (2E,6E,10E)-geranylgeranyl diphosphate + H2O
Rhea reactions: peregrinol diphosphate = (2E,6E,10E)-geranylgeranyl diphosphate + H2O (RHEA:54652)
Comments:
- Isolated from the plant Marrubium vulgare (white horehound).
- Involved in marrubiin biosynthesis.
Cofactors recorded on its proteins: Mg(2+) (2)
Pathways recorded on its proteins:
- Secondary metabolite biosynthesis; terpenoid biosynthesis (2)

Swiss-Prot proteins (2 in 2 organisms):
- Marrubium vulgare (White horehound): CPS1 (A0A075FAK4)
- Vitex agnus-castus (Chaste tree): TPS1 (A0A2K9RFZ7)
